Data on one enzyme class from the literature (BRENDA)
Reaction: 6-deoxy-6-sulfo-D-fructose 1-phosphate = glycerone phosphate + 2-hydroxy-3-oxopropane-1-sulfonate

Denger, K.; Weiss, M.; Felux, A.; Schneider, A.; Mayer, C.; Spiteller, D.; Huhn, T.; Cook, A.; Schleheck, D. Sulphoglycolysis in Escherichia coli K-12 closes a gap in the biogeochemical sulphur cycle (2014), Nature, 507, 114-117.
Organisms: Escherichia coli
Natural substrates and products: 6-deoxy-6-sulfo-D-fructose 1-phosphate -> glycerone phosphate + 2-hydroxy-3-oxopropane-1-sulfonate

Sharma, M.; Abayakoon, P.; Epa, R.; Jin, Y.; Lingford, J.P.; Shimada, T.; Nakano, M.; Mui, J.W.; Ishihama, A.; Goddard-Borger, E.D.; Davies, G.J.; Williams, S.J. Molecular basis of sulfosugar selectivity in sulfoglycolysis (2021), ACS Cent. Sci., 7, 476-487.
Organisms: Escherichia coli, Escherichia coli K12, Salmonella enterica subsp. enterica serovar Typhimurium
Natural substrates and products: 6-deoxy-6-sulfo-D-fructose 1-phosphate <=> glycerone phosphate + (2S)-3-sulfolactaldehyde [Escherichia coli, Salmonella enterica subsp. enterica serovar Typhimurium, Escherichia coli K12]
Substrates and products: 6-deoxy-6-sulfo-D-fructose 1-phosphate <=> glycerone phosphate + (2S)-3-sulfolactaldehyde (no activity with fructose bisphosphate) [Escherichia coli, Salmonella enterica subsp. enterica serovar Typhimurium, Escherichia coli K12]; glycerone phosphate + (2S)-3-sulfolactaldehyde <=> 6-deoxy-6-sulfo-D-fructose 1-phosphate [Escherichia coli, Salmonella enterica subsp. enterica serovar Typhimurium, Escherichia coli K12]
KM: 3.57 mM for 6-deoxy-6-sulfo-D-fructose 1-phosphate (pH and temperature not specified in the publication) [Salmonella enterica subsp. enterica serovar Typhimurium]
kcat: 47.7 s-1 for 6-deoxy-6-sulfo-D-fructose 1-phosphate (pH and temperature not specified in the publication) [Salmonella enterica subsp. enterica serovar Typhimurium]
Function: metabolism (the enzyme catalyzes a core step of sulfoglycolysis) [Escherichia coli, Salmonella enterica subsp. enterica serovar Typhimurium]
kcat/KM Value [1/(mM*s)]: 13 (pH and temperature not specified in the publication) [Salmonella enterica subsp. enterica serovar Typhimurium]

Enzyme: EC 4.1.2.57: sulfofructosephosphate aldolase.
Class: Lyases > Carbon-carbon lyases > Aldehyde-lyases
Synonyms: 6-deoxy-6-sulphofructose-1-phosphate aldolase, b3881, SFP aldolase, yihT
MetaCyc pathways: sulfoquinovose degradation I; sulfoquinovose degradation VI
BRENDA pathways: sulfoquinovose degradation
Denger 2014, Names used: 6-deoxy-6-sulphofructose-1-phosphate aldolase; b3881; SFP aldolase; yihT
Sharma 2021, Protein: yihT (P32141) [Escherichia coli, Escherichia coli K12]; yihT (Q9L7R9) [Salmonella enterica subsp. enterica serovar Typhimurium]
Sharma 2021, Names used: SFP aldolase [Escherichia coli, Salmonella enterica subsp. enterica serovar Typhimurium]; sulfofructose-1-phosphate aldolase [Escherichia coli, Salmonella enterica subsp. enterica serovar Typhimurium]; yihT [Escherichia coli, Salmonella enterica subsp. enterica serovar Typhimurium]